Published model iPP668: Transport, Golgi Apparatus
Organism: an organism that the file does not name
2 reactions.
The model file names no subsystems; reactions are grouped by the subsystem or pathway that their identifiers have in BiGG, VMH, KEGG or MetaCyc, so a group may be only a fragment of its pathway.

1. GDP mannose antiport
   gdpmann [cytoplasm] + gmp [Golgi] -> gdpmann [Golgi] + gmp [cytoplasm]

2. UDPgalactose transport  Golgi apparatus
   udpgal [cytoplasm] -> udpgal [Golgi]